(20S)-20-hydroxypregn-4-en-3-one (Homo sapiens): relations recorded in Comparative Toxicogenomics Database

(20S)-20-hydroxypregn-4-en-3-one is produced from progesterone [PMID 8486699].